L-tryptophan degradation VI (via tryptamine) (MetaCyc pathway; reactions matched in BKMS-react)

1. (indol-3-yl)acetaldehyde + H2O + O2 = (indol-3-yl)acetate + H2O2
   enzyme: aldehyde oxidase (EC 1.2.3.1) [Homo sapiens AOX1; Mus musculus Aox1, Aox2, Aox3, Aox4; Arabidopsis thaliana AAO4, GLOX1]; indole-3-acetaldehyde oxidase (EC 1.2.3.7) [Arabidopsis thaliana AAO1, AAO2, AAO3, AAO4]
   note: natural substrates
   ids: KEGG R02681; MetaCyc INDOLE-3-ACETALDEHYDE-OXIDASE-RXN; SABIO-RK 2576; BRENDA BR36791
2. L-tryptophan = tryptamine + CO2
   enzyme: L-tryptophan decarboxylase (EC 4.1.1.105); aromatic-L-amino-acid decarboxylase (EC 4.1.1.28) [Homo sapiens DDC; Mus musculus Ddc]; phenylalanine decarboxylase (EC 4.1.1.53)
   note: natural substrates
   ids: KEGG R00685; MetaCyc AROMATIC-L-AMINO-ACID-DECARBOXYLASE-RXN; SABIO-RK 1065; BRENDA BR52265
3. tryptamine + H2O + O2 = 1H-indol-3-yl-acetaldehyde + NH3 + H2O2
   enzyme: putrescine oxidase (EC 1.4.3.10); primary-amine oxidase (EC 1.4.3.21) [Homo sapiens AOC2, AOC3, MAOA, MAOB; Mus musculus Aoc2, Aoc3, Maoa, Maob; Escherichia coli K-12 tynA; Arabidopsis thaliana At1g31672, AO1, CuAOalpha2, CuAOalpha3, CuAOgamma1, CuAOgamma2, CuAOzeta]; diamine oxidase (EC 1.4.3.22) [Homo sapiens AOC1; Mus musculus Aoc1]; monoamine oxidase (EC 1.4.3.4) [Homo sapiens MAOA, MAOB; Mus musculus Maoa, Maob]; pyridoxal 5'-phosphate synthase (EC 1.4.3.5) [Homo sapiens PNPO; Mus musculus Pnpo; Saccharomyces cerevisiae S288C PDX3; Escherichia coli K-12 pdxH; Arabidopsis thaliana PPOX1, PPOX2]; non-specific polyamine oxidase (EC 1.5.3.17) [Saccharomyces cerevisiae S288C FMS1; Arabidopsis thaliana PAO1, PAO3]
   note: natural substrates
   ids: KEGG R02173; MetaCyc RXN-1401; SABIO-RK 2147; BRENDA BS260300
Gene names in square brackets are Swiss-Prot proteins with that EC number.